EC 3.4.23.45: memapsin 1 (BRENDA) (part 1 of 2)
Reaction: broad endopeptidase specificity. Cleaves Glu-Val-Asn-Leu-/-Asp-Ala-Glu-Phe in the Swedish variant of Alzheimer's amyloid precursor protein
Class: Hydrolases > Acting on peptide bonds (peptidases) > Aspartic endopeptidases
Synonyms: aspartic protease BACE2, BACE 2, BACE-1 homologue, BACE-2, BACE2, beta site APP cleaving enzyme, beta-secretase, beta-secretase 2, beta-site Alzheimer's amyloid precurser protein cleaving enzyme 2, beta-site amyloid precursor protein cleaving enzyme 2, beta-site amyloid precursor protein-cleaving enzyme 2, beta-site APP cleaving enzyme, beta-site APP-cleaving enzyme 2, down region aspartic protease, DRAP, memapsin-1, memapsin1, membrane aspartic protease of the pepsin family, More, protease ASP1, theta-secretase

Farzan, M.; Schnitzler, C.E.; Vasilieva, N.; Leung, D.; Choe, H. BACE2, a beta -secretase homolog, cleaves at the beta site and within the amyloid-beta region of the amyloid-beta precursor protein (2000), Proc. Natl. Acad. Sci. USA, 97, 9712-9717.
Organisms: Homo sapiens
Natural substrates and products: amyloid-beta precursor protein + H2O -> ?; BACE2 cleaves at the beta site and more efficiently at a different site within amyloid-beta precursor protein
Substrates and products: amyloid-beta precursor protein + H2O -> ? (cleaves after the Phe19 and Phe20)
Inhibitors (-): M617V mutation in amyloid-beta precursor protein inhibits BACE2 beta-site cleavage
Source tissue: glioblastoma cell; heart; kidney; medulla oblongata; placenta; spinal cord
Variants: R310Lys (mutation interferes with the ability of the enzyme to cleave at the beta site of amyloid-beta precursor protein, but not at their respective cleavage sites internal to amyloid-beta protein)
pH optimum: 5.5

Fluhrer, R.; Capell, A.; Westmeyer, G.; Willem, M.; Hartung, B.; Condron, M.M.; Teplow, D.B.; Haass, C.; Walter, J. A non-amyloidogenic function of BACE-2 in the secretory pathway (2002), J. Neurochem., 81, 1011-1020.
Organisms: Homo sapiens
Natural substrates and products: amyloid-beta precursor protein + H2O -> ?
Substrates and products: amyloid-beta precursor protein + H2O -> ? (cleaves in the middle of the amyloid-beta protein domain between Phe19 and Phe20, resulting in increased secretion of amyloid precursor proteins-alpha- and p3-like products)
Inhibitors (-): brefeldin A (strongly inhibits cleavage of amyloid-beta precursor protein)
Localisation: endoplasmic reticulum; Golgi apparatus; plasma membrane (enzyme is poorly reinternalized into membrane)
Post-translational modification: glycoprotein (N-glycosylation)
Molecular weight: 62000 Da (non glycosylated, SDS-PAGE); 65000 Da (glycosylated, SDS-PAGE)
Cloning: expressed in HEK 293 cells

Ghosh, A.K.; Bilcer, G.; Harwood, C.; Kawahama, R.; Shin, D.; Hussain, K.A.; Hong, L.; Loy, J.A.; Nguyen, C.; Koelsch, G.; Ermolieff, J.; Tang, J. Structure-based design: potent inhibitors of human brain memapsin 2 (beta-secretase) (2001), J. Med. Chem., 44, 2865-2868.
Organisms: Homo sapiens
Natural substrates and products: amyloid-beta precursor protein + H2O -> ?
Substrates and products: amyloid-beta precursor protein + H2O -> ? (results in 40-42 residue amyloid-beta peptide)
Inhibitors (-): Glu-Val-Asn-Leu-(S)-CH(OH)CH2-Ala-Ala-Glu-Phe; Glu-Val-Asn-Leu-CONH-Ala-Ala-Glu-Phe (inhibitors based on this structure, molecular size is substantially reduced while maintaining comparable enzyme inhibitory potencies)
Ki: 0.0000016 mM for Glu-Val-Asn-Leu-(S)-CH(OH)CH2-Ala-Ala-Glu-Phe; 0.000036 mM for Glu-Val-Asn-Leu-CONH-Ala-Ala-Glu-Phe
Source tissue: brain

Kim, Y.T.; Downs, D.; Wu, S.; Dashti, A.; Pan, Y.; Zhai, P.; Wang, X.; Zhang, X.C.; Lin, X. Enzymic properties of recombinant BACE2 (2002), Eur. J. Biochem., 269, 5668-5677.
Organisms: Homo sapiens
Natural substrates and products: amyloid-beta precursor protein + H2O -> ?
Substrates and products: amyloid-alpha pecursor protein + H2O -> ?; gamma-secretase cleavage site of notch + H2O -> ? (NCH-gamma); insulin B chain + H2O -> ? (only pro-BACE2-T1); kinetensin + H2O -> ?; Mastoparan + H2O -> ?; neuropetide + H2O -> ? (Met-Lys-Arg-Ser-Arg-Gly-Pro-Ser-Pro-Arg-Arg); preproenkephalin fragment 128-140 + H2O -> ?; preproenkephalin fragment 129-138 + H2O -> ? (ENK-1); Swedish amyloid-beta pecursor protein + H2O -> ?
Inhibitors (-): Cu2+ (70% inhibition at 1 mM); Zn2+ (70% inhibition at 1 mM)
KM: 0.2 mM for gamma-secretase cleavage site of notch (pH 6.5, 37°C)
Specific activity: 0.015 µmol/min/mg (pro-BACE2-T1)
pH optimum: 6 (pro-BACE2-T1 with preproenkephalin fragment 129-138 as substrate); 9-10 (pro-BACE2-T2 with gamma-secretase cleavage site of notch as substrate); 9.5 (pro-BACE2-T1 with gamma-secretase cleavage site of notch as substrate)
Temperature optimum: 37 °C (assay at)
pH stability: 4-12 (stable, over 80% enzyme activity between pH 4 and pH 12)
Cloning: two variants of the pro-protease domain: pro-BACE2-T1 and pro-BACE2-T2
Purification: two variants of the pro-protease domain: pro-BACE2-T1 and pro-BACE2-T2

Li, G.; Percontino, L.; Sun, Q.; Qazi, A.S.; Frederikse, P.H. beta-Amyloid secretases and beta-amyloid degrading enzyme expression in lens (2003), Mol. Vis., 9, 179-183.
Organisms: Mus musculus, Mus musculus C57B16/J, Rattus norvegicus
Protein: C57/B16 [Mus musculus, Mus musculus C57B16/J]; Sprague Dawley [Rattus norvegicus]
Source tissue: lens [Mus musculus, Rattus norvegicus]
Molecular weight: 56000 Da (SDS-PAGE) [Mus musculus]

Motonaga, K.; Itoh, M.; Becker, L.E.; Goto, Y.I.; Takashima, S. Elevated expression of beta-site amyloid precursor protein cleaving enzyme 2 in brains of patients with Down syndrome (2002), Neurosci. Lett., 326, 64-66.
Organisms: Homo sapiens
Protein: healthy and trisomy 21 patients
Natural substrates and products: amyloid-beta precursor protein + H2O -> ?
Source tissue: brain; cerebral cortex; neuron (neurofibrillary tangle-bearing neurons)

Solans, A.; Estivill, X.; de La Luna, S. A new aspartyl protease on 21q22.3, BACE2, is highly similar to Alzheimer's amyloid precursor protein beta-secretase (2000), Cytogenet. Cell Genet., 89, 177-184.
Organisms: Homo sapiens
Protein: BACE2 (Q9Y5Z0) (3 different forms: A,B and C; healthy and trisomy 21 patients; BACE2 (Q9Y5Z0): form A; BACE2 (Q9Y5Z0): form B; BACE2 (Q9Y5Z0): form C)
Source tissue: heart; leukocyte (low expression); pancreas; placenta; skeletal muscle (low expression); testis (low expression); thymus (low expression)
Post-translational modification: glycoprotein (N-glycosylation)

Turner, R.T.3rd.; Loy, J.A.; Nguyen, C.; Devasamudram, T.; Ghosh, A.K.; Koelsch, G.; Tang, J. Specificity of memapsin 1 and its implications on the design of memapsin 2 (beta-secretase) inhibitor selectivity (2002), Biochemistry, 41, 8742-8746.
Organisms: Homo sapiens
Natural substrates and products: amyloid-beta precursor protein + H2O -> ?
Inhibitors (-): Asn-Val-Met-Leu-(S)-CH(OH)CH2-Ala-Ala-Ile-Phe; Glu-Glu-Asn-Leu-CH(OH)CH2-Ala-Met-Glu-Phe

Vattemi, G.; Engel, W.K.; McFerrin, J.; Pastorino, L.; Buxbaum, J.D.; Askanas, V. BACE1 and BACE2 in pathologic and normal human muscle (2003), Exp. Neurol., 179, 150-158.
Organisms: Homo sapiens
Protein: patients with myopathies
Source tissue: cell culture (of muscle cells); skeletal muscle (at the postsynaptic domain of neuromuscular junctions)
Molecular weight: 50000 Da (non-glycosylated, SDS-PAGE); 60000 Da (glycosylated, SDS-PAGE, present in muscle biopsies, but not in cultured fibers)

Hussain, I.; Powell, D.J.; Howlett, D.R.; Chapman, G.A.; Gilmour, L.; Murdock, P.R.; Tew, D.G.; Meek, T.D.; Chapman, C.; Schneider, K.; Ratcliffe, S.J.; Tattersall, D.; Testa, T.T.; Southan, C.; Ryan, D.M.; Simmons, D.L.; Walsh, F.S.; Dingwall, C.; Christie, G. ASP1 (BACE2) cleaves the amyloid precursor protein at the beta-secretase site (2000), Mol. Cell. Neurosci., 16, 609-619.
Organisms: Homo sapiens
Protein: BACE2 (Q9Y5Z0) (healthy and trisomy 21 patients)
Natural substrates and products: amyloid-beta precursor protein + H2O -> ?
Substrates and products: amyloid-beta precursor protein + H2O -> ? (results in increase of beta-secretase-derived soluble amyloid precursor protein and the corresponding carboxy-terminal fragment); Swedish amyloid-beta pecursor protein + H2O -> ?
Localisation: endoplasmic reticulum; Golgi apparatus
Source tissue: brain; cerebral cortex; medulla oblongata; neuron; spinal cord
Post-translational modification: glycoprotein
Molecular weight: 55000 Da (non-glycosylated, SDS-PAGE); 62000 Da (glycosylated, SDS-PAGE)

Lahiri, D.K.; Maloney, B.; Ge, Y.W. Functional domains of the BACE1 and BACE2 promoters and mechanisms of transcriptional suppression of the BACE2 promoter in normal neuronal cells (2006), J. Mol. Neurosci., 29, 65-80.
Organisms: Homo sapiens
Natural substrates and products: beta-amyloid precursor protein APP + H2O -> beta-amyloid protein + beta-amyloid precursor protein pre-peptide; the enzyme is involved in Alzheimer's disease
Source tissue: tissue-type specific expression; neuronal cell (transcription control at two sites, tissue-specific expression, overview)
Subunits: amino acid sequence and domain structure, comparison to BACE1
Cloning: DNA and amino acid sequence analysis, expression analysis, sequence comparison to BACE1, functional expression in primary rat cortical cell cultures
Names used: BACE2

Maloney, B.; Ge, Y.W.; Greig, N.H.; Lahiri, D.K. Characterization of the human beta-secretase 2 (BACE2) 5-flanking region: identification of a 268-bp region as the basal BACE2 promoter (2006), J. Mol. Neurosci., 29, 81-99.
Organisms: Homo sapiens
Natural substrates and products: beta-amyloid precursor protein APP + H2O -> beta-amyloid protein + beta-amyloid precursor protein pre-peptide
Source tissue: brain; tissue-type specific expression, BACE2 expression is high in peripheral tissues and in brain regions including the postcentral gyrus and temporal lobes
Cloning: DNA and amino acid sequence analysis, 5'-flanking region analysis, BACE2 mapping to chromosome 21q22.3, expression analysis, sequence comparison to BACE1
Names used: BACE2; beta-secretase 2

Stockley, J.H.; O'Neill, C. The proteins BACE1 and BACE2 and beta-secretase activity in normal and Alzheimers disease brain (2007), Biochem. Soc. Trans., 35, 574-576.
Organisms: Homo sapiens
Protein: enzyme level is decreased in Alzheimers disease patients
Reaction and mechanism: broad endopeptidase specificity. Cleaves Glu-Val-Asn-Leu-/-Asp-Ala-Glu-Phe in the Swedish variant of Alzheimer's amyloid precursor protein (preferential cleavage of the amyloid precursor protein between Phe690 and Phe691 or Phe691 and Ala692)
Natural substrates and products: amyloid precursor protein + H2O -> fragments of amyloid precursor protein (cleavage at the beta site of amyloid precursor protein but preferably between Phe690 and Phe691 or Phe691 and Ala692)
Localisation: membrane (transmembrane)
Source tissue: brain (low mRNA level in the brain compared with other organs, 10fold lower mRNA level in the brain compared with BACE1)
Subunits: 73000-75000 Da
Names used: BACE2 (homologue to BACE1, which cleaves amyloid precursor protein at the beta site but preferably after Phe690 or Phe691); beta-site APP cleaving enzyme; subgroup of the A1 aspartyl protease family

Stockley, J.H.; Ravid, R.; ONeill, C. Altered beta-secretase enzyme kinetics and levels of both BACE1 and BACE2 in the Alzheimers disease brain (2006), FEBS Lett., 580, 6550-6560.
Organisms: Homo sapiens, Rattus norvegicus
Protein: patients with Alzheimers disease, BACE1 and BACE2 levels are found to be decreased in Alzheimers disease patients [Homo sapiens]
Reaction and mechanism: broad endopeptidase specificity. Cleaves Glu-Val-Asn-Leu-/-Asp-Ala-Glu-Phe in the Swedish variant of Alzheimer's amyloid precursor protein (preferential cleavage within the A-beta region at Phe19 or Phe20) [Homo sapiens]
Natural substrates and products: amyloid precursor protein + H2O -> fragments of amyloid precursor protein [Rattus norvegicus]; amyloid precursor protein + H2O -> fragments of amyloid precursor protein (can cleave the amyloid precursor protein (APP) at the N terminal Asp-1 position of A-beta, preferential cleavage within the A-beta region at Phe19 or Phe20, enzyme function is not consistent with a requirement and function of BACE1 as a beta-secretase in the brain, may act antagonistically to BACE1; product: soluble ectodomain (sAPPb),and a membrane-bound APP C-terminal fragment of 99 amino acids) [Homo sapiens]
Substrates and products: (MCA)Glu-Val-Lys-Met-Asp-Ala-Glu-Phe-Lys(DNP) + H2O -> (MCA)Glu-Val-Lys-Met + Asp-Ala-Glu-Phe-Lys(DNP) (synthetic peptide substrate based on the beta-secretase cleavage site of wild-type APP) [Homo sapiens]
Inhibitors (-): Lys-Thr-Glu-Glu-Ile-Ser-Glu-Val-Asn-Stat-Val-Ala-Glu-Phe (P10-P40 StatVal, beta-secretase inhibitor) [Homo sapiens]
IC50: 0.000041 mM for Lys-Thr-Glu-Glu-Ile-Ser-Glu-Val-Asn-Stat-Val-Ala-Glu-Phe (pH 4.5, 37°C, substrate concentration 0.015 mM) [Homo sapiens]
Source tissue: brain [Rattus norvegicus]; brain (mid-temporal cortex, low mRNA level compared with BACE1) [Homo sapiens]
Subunits: x * 60000, SDS-PAGE, enzyme expressed in HEK 293 [Homo sapiens]; x * 73000, SDS-PAGE, brain sample [Rattus norvegicus]; x * 73000-75000, SDS-PAGE, brain sample [Homo sapiens]
Molecular weight: 60000 Da (x * 60000, SDS-PAGE, enzyme expressed in HEK 293) [Homo sapiens]; 73000 Da (x * 73000, SDS-PAGE, brain sample) [Rattus norvegicus]
Cloning: expressed as C-terminal Myc-His fusion protein in HEK 293 cells [Homo sapiens]
Names used: BACE2 [Rattus norvegicus]; BACE2 (homologue to BACE1) [Homo sapiens]

Cheon, M.S.; Dierssen, M.; Kim, S.H.; Lubec, G. Protein expression of BACE1, BACE2 and APP in Down syndrome brains (2007), Amino Acids, 35, 339-343.
Organisms: Homo sapiens
Protein: patients with Down syndrome and control individuals, protein levels between the groups do not differ significantly
Reaction and mechanism: broad endopeptidase specificity. Cleaves Glu-Val-Asn-Leu-/-Asp-Ala-Glu-Phe in the Swedish variant of Alzheimer's amyloid precursor protein (cleavage at the beta-site but more effectively at a different site within A-beta)
Natural substrates and products: amyloid precursor protein + H2O -> fragments of amyloid precursor protein (cleavage at the beta-site but more effectively at a different site within A-beta, non-amyloidogenic function suggested)
Source tissue: brain (postmortem samples of fetal brain at 18-19 weeks of gestational age and of frontal cortex of adult brains)
Names used: BACE2; DRAP

Sun, X.; He, G.; Song, W. BACE2, as a novel APP theta-secretase, is not responsible for the pathogenesis of Alzheimers disease in Down syndrome (2006), FASEB J., 20, 1369-1376.
Organisms: Homo sapiens
Protein: patients with Down syndrome, slightly increased mRNA levels but protein level is identical to normal individuals
Reaction and mechanism: broad endopeptidase specificity. Cleaves Glu-Val-Asn-Leu-/-Asp-Ala-Glu-Phe in the Swedish variant of Alzheimer's amyloid precursor protein (preferential cleavage of amyloid precursor protein downstream of the alpha-site of A-beta (after Phe19, theta-site), resulting N-terminal sequence of product is FAEDVGSN)
Natural substrates and products: amyloid precursor protein + H2O -> fragments of amyloid precursor protein (able to cleave the beta-site but preferential cleavage of amyloid precursor protein (APP) downstream of the alpha-site of A-beta (after Phe19, theta-site), not involved in the Alzheimers disease pathogenesis in Down syndrome patients, able to reduce A-beta formation when expressed in primary neurons expressing the Swedish mutant of APP)
Substrates and products: amyloid precursor protein + H2O -> fragments of amyloid precursor protein (cleavage after Phe19; product: resulting N-terminal sequence is FAEDVGSN)
Localisation: membrane (transmembrane protein)
Source tissue: brain (very low mRNA level); colon; kidney; pancreas; placenta; prostate; stomach; trachea
Post-translational modification: glycoprotein (two potential glycosylation sites at Asn 170 at 366)
Cloning: coexpressed with the Swedish mutant of APP in 20E2 cells, expressed as GFP-fusion protein using lentivirus
Application: drug development (therapeutic interventions that potentiate BACE2 may prevent Alzheimers disease)
Names used: BACE2 (homologue to BACE1); theta-secretase (preferential cleavage of the amyloid precursor protein downstream of the alpha-site of A-beta)

Kuhn, P.H.; Marjaux, E.; Imhof, A.; De Strooper, B.; Haass, C.; Lichtenthaler, S.F. Regulated intramembrane proteolysis of the interleukin-1 receptor II by alpha-, beta-, and gamma-secretase (2007), J. Biol. Chem., 282, 11982-11995.
Organisms: Homo sapiens
Natural substrates and products: amyloid precursor protein + H2O -> fragments of amyloid precursor protein; IL-1R2 + H2O -> fragments of IL-1R2 (cleavage produces fragments which are almost identical to those produced by alpha-sectretase, enzyme might act in an alternative alpha-sectretase like cleavage; product: cleavage between Phe329 and Gln330)
Substrates and products: DELTA322-IL-1R2 + H2O -> fragments of DELTA322-IL-1R2 (truncated protein cotransfected with the enzyme in HEK 293; product: cleavage in the same manner as for the full length protein with cleavage between Phe329 and Gln330); IL-1R2 + H2O -> fragments of IL-1R2 (intact recombinant protein with a mass of 2219.7 Da; product: fragments with masses of 916.7 Da and 1321 Da indicating a cleavage between Phe329 and Gln330); IL-1R2 + H2O -> ? (synthetic peptide from Val322 to Ser341); P-selctin, TNF-alpha and CD14 are not cleaved
Cloning: expressed together with full length IL-IR2 or truncated form DELTA322-IL-1R2 in HEK 293 cells
Names used: BACE2 (homologue to BACE1)

Venugopal, C.; Demos, C.M.; Rao, K.S.; Pappolla, M.A.; Sambamurti, K. beta-Secretase: structure, function, and evolution (2008), CNS Neurol. Disord. Drug Targets, 7, 278-294.
Organisms: Homo sapiens
Substrates and products: BACE-2 exhibits secretase activity with cleavage in the middle of the amyloid peptide domain at amino acids 19 and 20 generating a carboxy-terminal fragment of 79 residues, and does not contribute to the process of amyloid peptide generation, BACE-2 can cleave at the beta-site, but consistent with its different substrate specificity, does not cleave a preferred peptide-based BACE-1 substrate
Names used: BACE-1 homologue; BACE-2; beta site APP cleaving enzyme; beta-secretase

Castorina, A.; Tiralongo, A.; Giunta, S.; Carnazza, M.L.; Scapagnini, G.; DAgata, V. Early effects of aluminum chloride on beta-secretase mRNA expression in a neuronal model of ss-amyloid toxicity (2010), Cell Biol. Toxicol., 26, 367-377.
Organisms: Homo sapiens
Protein: BACE2 (Q9Y5Z0)
Natural substrates and products: amyloid precursor protein + H2O -> fragments of amyloid precursor protein
Function: metabolism (the key step in the generation of Abeta is cleavage of APP by beta-secretase)
Expression: down-regulated (BACE2 mRNA levels are downregulated at 6, 12, and 24 h exposure to 0.01 mM AlCl3 and 0.002 mM amyloid beta peptide); neither treatment with 0.002 mM of the Abeta(25-35) fragment nor with 0.01 mM AlCl3 alone influences BACE2 gene mRNA after 24 h; up-regulated (BACE2 mRNA levels are significantly increased after 1 and 3 h exposure to 0.01 mM AlCl3 and 0.002 mM amyloid beta peptide)
Source tissue: SH-SY5Y cell
Names used: BACE-2; beta-secretase; beta-site amyloid precursor protein-cleaving enzyme 2; beta-site APP-cleaving enzyme 2

Ahmed, R.R.; Holler, C.J.; Webb, R.L.; Li, F.; Beckett, T.L.; Murphy, M.P. BACE1 and BACE2 enzymatic activities in Alzheimer’s disease (2010), J. Neurochem., 112, 1045-1053.
Organisms: Homo sapiens
Source tissue: cerebral cortex (samples from frontal cortex of both Alzheimer's disease-affected individuals and age-matched controls. Samples show substantial total amounts of BACE2 protein and enzymatic activity. BACE2 activity does not change significantly in the brain of patients with Alzheimer's disease, and is not related to amyloid beta-peptide concentration)
Application: medicine (samples from frontal cortex of both Alzheimer's disease-affected individuals and age-matched controls show substantial total amounts of BACE2 protein and enzymatic activity. BACE2 activity does not change significantly in the brain of patients with Alzheimer's disease, and is not related to amyloid beta-peptide concentration)

Vassar, R.; Kovacs, D.M.; Yan, R.; Wong, P.C. The beta-secretase enzyme BACE in health and Alzheimer’s disease: regulation, cell biology, function, and therapeutic potential (2009), J. Neurosci., 29, 12787-12794.
Organisms: Homo sapiens
Natural substrates and products: amyloid precursor protein + H2O -> fragments of amyloid precursor protein
Source tissue: neuron (BACE2 is expressed at low levels in neurons of the brain)
Names used: BACE2; beta-secretase

Casas, S.; Casini, P.; Piquer, S.; Altirriba, J.; Soty, M.; Cadavez, L.; Gomis, R.; Novials, A. BACE2 plays a role in the insulin receptor trafficking in pancreatic beta-cells (2010), Am. J. Physiol. Endocrinol. Metab., 299, E1087-E1095.
Organisms: Homo sapiens
Function: physiological function (BACE2 colocalizes with clathrin-coated vesicles of the plasma membrane in MIN6 cells. Pharmacological inhibition of BACE2 results in increased BACE2 content in clathrin-coated vesicles, reduced insulin internalization rate, decreased in insulin receptor beta-subunit at the plasma membrane and increase in the Golgi apparatus, and a significant reduction in insulin gene expression. Similar results are obtained after specific BACE2 silencing in MIN6 cells. Data point to a role for BACE2 in the insulin receptor-beta subunit trafficking and insulin signaling)
Source tissue: pancreas (in normal human pancreas, BACE2 expression is restricted to beta-cells. BACE2 colocalizes with clathrin-coated vesicles of the plasma membrane in MIN6 cells. Pharmacological inhibition of BACE2 results in increased BACE2 content in clathrin-coated vesicles, reduced insulin internalization rate, decreased in insulin receptor beta-subunit at the plasma membrane and increase in the Golgi apparatus, and a significant reduction in insulin gene expression. Similar results are obtained after specific BACE2 silencing in MIN6 cells. Data point to a role for BACE2 in the insulin receptor-beta subunit trafficking and insulin signaling)

Esterhazy, D.; Stuetzer, I.; Wang, H.; Rechsteiner, M.P.; Beauchamp, J.; Doebeli, H.; Hilpert, H.; Matile, H.; Prummer, M.; Schmidt, A.; Lieske, N.; Boehm, B.; Marselli, L.; Bosco, D.; Kerr-Conte, J.; Aebersold, R.; Spinas, G.A.; Moch, H.; Migliorini, C.; Stoffel, M. Bace2 is a beta cell-enriched protease that regulates pancreatic beta cell function and mass (2011), Cell Metab., 14, 365-377.
Organisms: Mus musculus
Substrates and products: Tmem27 + H2O -> ? (proliferative plasma membrane protein; product: BACE2 inactivates Tmem27 by cleavage to release a 25000 Da N-terminal part and a 22000 Da C-terminal fragment)
Function: physiological function (mice with functionally inactive Bace2 and insulin-resistant mice treated with a Bace2 inhibitor both display augmented beta cell mass and improved control of glucose homeostasis due to increased insulin levels)
Localisation: membrane
Source tissue: colon (BACE2 mRNA is expressed at much lower levels than in pancreas); BACE2 expression is virtually absent from all the other tissues; ovary (BACE2 mRNA is expressed at much lower levels than in pancreas); pancreas (Bace2 mRNA expression is highest in pancreatic islets); pituitary gland (BACE2 mRNA is expressed at much lower levels than in pancreas)

Azkona, G.; Amador-Arjona, A.; Obradors-Tarrago, C.; Varea, E.; Arque, G.; Pinacho, R.; Fillat, C.; De La Luna, S.; Estivill, X.; Dierssen, M. Characterization of a mouse model overexpressing beta-site APP-cleaving enzyme 2 reveals a new role for BACE2 (2010), Genes Brain Behav., 9, 160-172.
Organisms: Homo sapiens
Function: physiological function (in a mouse model of in vivo BACE2 overexpression, BACE2 is not involved in the amyloidogenic pathway, cognitive dysfunction or cholinergic degeneration. Transgenic BACE2 animals show increased anxiety-like behaviour along with increased numbers of noradrenergic neurones in locus coeruleus)
Cloning: mouse model overexpresing BACE2

Al-Tel, T.; Semreen, M.; Al-Qawasmeh, R.; Schmidt, M.; El-Awadi, R.; Ardah, M.; Zaarour, R.; Rao, S.; El-Agnaf, O. Design, synthesis, and qualitative structure-activity evaluations of novel beta-secretase inhibitors as potential Alzheimers drug leads (2011), J. Med. Chem., 54, 8373-8385.
Organisms: Homo sapiens
Substrates and products: rhodamine-EVNLDAEFK-quencher + H2O -> ? (FRET-substrate)
Inhibitors (-): 2-(3-(imidazo[1,2-a]pyridin-2-yl)phenyl)-6-methoxy-1Hbenzo[d]imidazole (inhibitor of BACE1, EC 3.4.23.46. 150fold more effective on BACE1 than BACE2); 6-fluoro-2-(3-(7-fluoroimidazo[1,2-a]pyridin-2-yl)phenyl)-1H-benzo[d]imidazole (inhibitor of BACE1, EC 3.4.23.46. 200fold more effective on BACE1 than BACE2); 6-fluoro-2-(3-(imidazo[1,2-a]pyridin-2-yl)phenyl)-1H-benzo-[d]imidazole (inhibitor of BACE1, EC 3.4.23.46. 100fold more effective on BACE1 than BACE2)
Ki: 0.003081 mM for 6-fluoro-2-(3-(imidazo[1,2-a]pyridin-2-yl)phenyl)-1H-benzo-[d]imidazole (pH 4.5, 25°C); 0.003224 mM for 2-(3-(imidazo[1,2-a]pyridin-2-yl)phenyl)-6-methoxy-1Hbenzo[d]imidazole (pH 4.5, 25°C); 0.003568 mM for 6-fluoro-2-(3-(7-fluoroimidazo[1,2-a]pyridin-2-yl)phenyl)-1H-benzo[d]imidazole (pH 4.5, 25°C)
IC50: 0.00317 mM for 6-fluoro-2-(3-(imidazo[1,2-a]pyridin-2-yl)phenyl)-1H-benzo-[d]imidazole (pH 4.5, 25°C); 0.00332 mM for 2-(3-(imidazo[1,2-a]pyridin-2-yl)phenyl)-6-methoxy-1Hbenzo[d]imidazole (pH 4.5, 25°C); 0.00367 mM for 6-fluoro-2-(3-(7-fluoroimidazo[1,2-a]pyridin-2-yl)phenyl)-1H-benzo[d]imidazole (pH 4.5, 25°C)
Organic solvents: dimethyl sulfoxide (assay in 3.3% final concentration)

Holler, C.; Webb, R.; Laux, A.; Beckett, T.; Niedowicz, D.; Ahmed, R.; Liu, Y.; Simmons, C.; Dowling, A.; Spinelli, A.; Khurgel, M.; Estus, S.; Head, E.; Hersh, L.; Murphy, M. BACE2 expression increases in human neurodegenerative disease (2012), Am. J. Pathol., 180, 337-350.
Organisms: Homo sapiens
Protein: BACE2 (Q9Y5Z0)
Application: medicine (in patients with preclinical to late-stage Alzheimer's disease, including amnestic mild cognitive impairment, and age-matched controls, cases of frontotemporal dementia, and Down's syndrome, BACE2 protein and enzymatic activity increase as early as preclinical Alzheimer's disease and are found in neurons and astrocytes. Although the levels of total BACE2 mRNA are unchanged, the mRNA for BACE2 splice form C (missing exon 7) increases in parallel with BACE2 protein and activity. BACE1 and BACE2 are strongly correlated with each other at all levels. BACE2 is also elevated in frontotemporal dementia but not in Down's syndrome, even in patients with substantial amyloid beta deposition)

Stuetzer, I.; Selevsek, N.; Esterhazy, D.; Schmidt, A.; Aebersold, R.; Stoffel, M. Systematic proteomic analysis identifies beta-site amyloid precursor protein cleaving enzyme 2 and 1 (BACE2 and BACE1) substrates in pancreatic beta-cells (2013), J. Biol. Chem., 288, 10536-10547.
Organisms: Mus musculus
Protein: Bace2 (Q9JL18)
Substrates and products: screen for substrate proteins in pancreatic beta cells by proteomic approach reveals non-redundant roles of BACE1 and BACE2 in ectodomain shedding, with BACE1 regulating a broader and BACE2 a more distinct set of beta-cell-enriched substrates including two proteins of the seizure 6 protein family, SEZ6L and SEZ6L2
Source tissue: MIN-6 cell

van Bebber, F.; Hruscha, A.; Willem, M.; Schmid, B.; Haass, C. Loss of Bace2 in zebrafish affects melanocyte migration and is distinct from Bace1 knock out phenotypes (2013), J. Neurochem., 127, 471-481.
Organisms: Danio rerio
Protein: X4Z0F5
Function: physiological function (mutations in Bace2 reveal a distinct melanocyte migration phenotype, which is not observed in homozygous Bace1 mutants. Double homozygous Bace1/Bace2 fish do not enhance the single mutant phenotypes indicating non-redundant distinct physiological functions. Single homozygous bace1 mutants as well as double homozygous bace1 and bace2 mutants are viable and fertile)

Abdul-Hay, S.O.; Sahara, T.; McBride, M.; Kang, D.; Leissring, M.A. Identification of BACE2 as an avid beta-amyloid-degrading protease (2012), Mol. Neurodegener., 7, 46.
Organisms: Homo sapiens
Protein: BACE2 (Q9Y5Z0)
Substrates and products: enzyme additionally degrades amyloid beta-protein, with a catalytic efficiency similar to insulin-degrading enzyme IDE, EC 3.4.23.56
Cloning: expression in CHO cell

Rochin, L.; Hurbain, I.; Serneels, L.; Fort, C.; Watt, B.; Leblanc, P.; Marks, M.S.; De Strooper, B.; Raposo, G.; van Niel, G. BACE2 processes PMEL to form the melanosome amyloid matrix in pigment cells (2013), Proc. Natl. Acad. Sci. USA, 110, 10658-10663.
Organisms: Mus musculus
Protein: Bace2 (Q9JL18)
Natural substrates and products: pigment cell-specific melanocyte protein + H2O -> ? (product: BACE2 processes pigment cell-specific melanocyte protein to generate functional amyloids. BACE2 cleaves the integral membrane form of pigment cell-specific melanocyte protein within the juxtamembrane domain, releasing the luminal domain into endosomal precursors for the formation of amyloid fibrils and downstream melanosome morphogenesis)
Function: physiological function (BACE2 is highly expressed in pigment cells and homozygous Bace2 mutant mice display coat color defects, implying a specific role for BACE2 during melanogenesis)

Mirsafian, H.; Mat Ripen, A.; Merican, A.F.; Bin Mohamad, S. Amino acid sequence and structural comparison of BACE1 and BACE2 using evolutionary trace method (2014), ScientificWorldJournal, 2014, 482463.
Organisms: Homo sapiens
Protein: BACE2 (Q9Y5Z0)
Crystal structure: evolutionary trace analysis identifies group-specific residues in the ligand binding sites of BACE1, EC 3.4.23.46, and BACE2.The residues are Pro70, Ile110, Ile126, andAsn233 of BACE1 substituting Lys86, Leu126, Leu142, and Leu246 of BACE2, respectively.These group-specific residues would be the reason for cleavage site selectivity in BACE1 and BACE2 biological function

Ghosh, A.K.; Reddy, B.S.; Yen, Y.C.; Cardenas, E.; Rao, K.V.; Downs, D.; Huang, X.; Tang, J.; Mesecar, A.D. Design of potent and highly selective inhibitors for human beta-secretase 2 (memapsin 1), a target for type 2 diabetes (2016), Chem. Sci., 7, 3117-3122 .
Organisms: Homo sapiens
Protein: BACE2 (Q9Y5Z0)
Substrates and products: collectrin + H2O -> ?
Inhibitors (-): N'-[(2S,3R)-3-hydroxy-4-([(2S,3S)-3-hydroxy-1-[(2-methylpropyl)amino]-1-oxobutan-2-yl]amino)-1-phenylbutan-2-yl]-N,5-dimethyl-N-[(1R)-1-phenylethyl]benzene-1,3-dicarboxamide; N'-[(2S,3R)-3-hydroxy-4-([(2S,3S)-3-hydroxy-1-[(2-methylpropyl)amino]-1-oxobutan-2-yl]amino)-1-phenylbutan-2-yl]-N-methyl-5-[methyl(methylsulfonyl)amino]-N-[(1R)-1-phenylethyl]benzene-1,3-dicarboxamide; N'-[(2S,3R)-3-hydroxy-4-([(2S,3S)-3-hydroxy-1-[(2-methylpropyl)amino]-1-oxohexan-2-yl]amino)-1-phenylbutan-2-yl]-N,5-dimethyl-N-[(1R)-1-phenylethyl]benzene-1,3-dicarboxamide; N'-[(2S,3R)-3-hydroxy-4-([(2S,3S)-3-hydroxy-1-[(2-methylpropyl)amino]-1-oxohexan-2-yl]amino)-1-phenylbutan-2-yl]-N-methyl-N-[(1R)-1-phenylethyl]benzene-1,3-dicarboxamide; N'-[(2S,3R)-3-hydroxy-4-[(3-methoxybenzyl)amino]-1-phenylbutan-2-yl]-N,5-dimethyl-N-[(1R)-1-phenylethyl]benzene-1,3-dicarboxamide; N-[(2S,3R)-3-hydroxy-4-([(2S,3S)-3-hydroxy-1-[(2-methylpropyl)amino]-1-oxobutan-2-yl]amino)-1-phenylbutan-2-yl]-5-methyl-N'-[(1R)-1-phenylethyl]benzene-1,3-dicarboxamide; N-[(2S,3R)-3-hydroxy-4-([(2S,3S)-3-hydroxy-1-[(2-methylpropyl)amino]-1-oxobutan-2-yl]amino)-1-phenylbutan-2-yl]-5-[methyl(methylsulfonyl)amino]-N'-[(1R)-1-phenylethyl]benzene-1,3-dicarboxamide; N-[(2S,3R)-3-hydroxy-4-[(3-methoxybenzyl)amino]-1-phenylbutan-2-yl]-5-[methyl(methylsulfonyl)amino]-N'-[(1R)-1-phenylethyl]benzene-1,3-dicarboxamide; N-[3-(2-amino-4-methyl-5,6-dihydro-4H-1,3-thiazin-4-yl)-4-fluorophenyl]-5-chloropyridine-2-carboxamide
Ki: 0.000001 mM for N'-[(2S,3R)-3-hydroxy-4-([(2S,3S)-3-hydroxy-1-[(2-methylpropyl)amino]-1-oxobutan-2-yl]amino)-1-phenylbutan-2-yl]-N,5-dimethyl-N-[(1R)-1-phenylethyl]benzene-1,3-dicarboxamide (pH and temperature not specified in the publication); 0.00001402 mM for N'-[(2S,3R)-3-hydroxy-4-[(3-methoxybenzyl)amino]-1-phenylbutan-2-yl]-N,5-dimethyl-N-[(1R)-1-phenylethyl]benzene-1,3-dicarboxamide (pH and temperature not specified in the publication); 0.0000146 mM for N-[(2S,3R)-3-hydroxy-4-([(2S,3S)-3-hydroxy-1-[(2-methylpropyl)amino]-1-oxobutan-2-yl]amino)-1-phenylbutan-2-yl]-5-[methyl(methylsulfonyl)amino]-N'-[(1R)-1-phenylethyl]benzene-1,3-dicarboxamide (pH and temperature not specified in the publication); 0.000031 mM for N'-[(2S,3R)-3-hydroxy-4-([(2S,3S)-3-hydroxy-1-[(2-methylpropyl)amino]-1-oxohexan-2-yl]amino)-1-phenylbutan-2-yl]-N-methyl-N-[(1R)-1-phenylethyl]benzene-1,3-dicarboxamide (pH and temperature not specified in the publication); 0.000038 mM for N'-[(2S,3R)-3-hydroxy-4-([(2S,3S)-3-hydroxy-1-[(2-methylpropyl)amino]-1-oxohexan-2-yl]amino)-1-phenylbutan-2-yl]-N,5-dimethyl-N-[(1R)-1-phenylethyl]benzene-1,3-dicarboxamide (pH and temperature not specified in the publication); 0.0000805 mM for N'-[(2S,3R)-3-hydroxy-4-([(2S,3S)-3-hydroxy-1-[(2-methylpropyl)amino]-1-oxobutan-2-yl]amino)-1-phenylbutan-2-yl]-N-methyl-5-[methyl(methylsulfonyl)amino]-N-[(1R)-1-phenylethyl]benzene-1,3-dicarboxamide (pH and temperature not specified in the publication); 0.000137 mM for N-[(2S,3R)-3-hydroxy-4-[(3-methoxybenzyl)amino]-1-phenylbutan-2-yl]-5-[methyl(methylsulfonyl)amino]-N'-[(1R)-1-phenylethyl]benzene-1,3-dicarboxamide (pH and temperature not specified in the publication); 0.0001828 mM for N-[(2S,3R)-3-hydroxy-4-([(2S,3S)-3-hydroxy-1-[(2-methylpropyl)amino]-1-oxobutan-2-yl]amino)-1-phenylbutan-2-yl]-5-methyl-N'-[(1R)-1-phenylethyl]benzene-1,3-dicarboxamide (pH and temperature not specified in the publication)
Localisation: membrane
Application: medicine (enzyme inhibition is a treatment of type 2 diabetes)
Names used: BACE2; beta-secretase 2